Reaction: L-PHOSPHATIDATE (MNXM1107832) + H(+) (MNXM1) + ADP (MNXM40333) = ATP (MNXM3) + 1,2-Diacyl-sn-glycerol (MNXM738572)
Mass and charge balanced.
Compounds:
- L-PHOSPHATIDATE (MNXM1107832; seedM:cpd27368), C5H5O8P*2, charge -2, SMILES [*]C(=O)OC[C@H](COP(=O)([O-])[O-])OC([*])=O
- H(+) (MNXM1; mnx:PROTON), H, charge 1, SMILES [H+]
- ADP (MNXM40333; chebi:456216), C10H12N5O10P2, charge -3, SMILES NC1=NC=NC2=C1N=CN2[C@@H]1O[C@H](COP(=O)([O-])OP(=O)([O-])[O-])[C@@H](O)[C@H]1O
- ATP (MNXM3; chebi:30616), C10H12N5O13P3, charge -4, SMILES NC1=NC=NC2=C1N=CN2[C@@H]1O[C@H](COP(=O)([O-])OP(=O)([O-])OP(=O)([O-])[O-])[C@@H](O)[C@H]1O
- 1,2-Diacyl-sn-glycerol (MNXM738572; seedM:cpd19004), C5H6O5*2, charge 0, SMILES [*]C(=O)OCC(CO)OC([*])=O

The same reaction in each source database:
- ModelSEED: ATP + 1,2-Diacyl-sn-glycerol = ADP + H+ + L-PHOSPHATIDATE

Names: Diacylglycerol kinase; rxn248_p; rxn248_c; diacylglycerol kinase (ATP)
EC numbers: 2.7.1.107 (diacylglycerol kinase (ATP))
Source identifiers: ModelSEED rxn33651, ModelSEED rxn33656
MetaNetX MNXR180353
